THRX 165724
Homo sapiens, Comparative Toxicogenomics Database, MeSH C475928

THRX 165724 results in decreased expression of mRNA:
- CCND2, CCND3 (PMID 17537993)

THRX 165724 results in decreased expression of protein:
- CCND2, CCND3 (PMID 17537993)

THRX 165724 results in decreased phosphorylation of protein:
- FLT3, RB1 (PMID 17537993)

Effects on cell and tissue processes:
- THRX 165724 results in increased apoptotic process, in Blood, Cell Line, Tumor (PMID 17537993)
- THRX 165724 results in decreased cell population proliferation, in Blood, Cell Line, Tumor (PMID 17537993)
- THRX 165724 results in increased negative regulation of mitotic cell cycle, in Blood, Cell Line, Tumor (PMID 17537993)
